# ydcE

Organism: Bacillus subtilis 168
Source: DBTBS 4.1

Genes
Genes Synonyms Direction Genome position Function COG ID
ydcE
+ 518504..518854

 

Operon evidence: Genome analysis
Reference: Wise AA & Price CW (1995)

Promoters

No Data

Terminator

Terminator sequence Absolute position Position from stop codon Free energy [kcal/mol] Downstream of
TGCAGGTTGCTCAAATAGAGCAACTTTTTTTGTTTTCAA
     >>>>>>>     <<<<<<<
519306..519324
452..470
-11.8
ydcE
